# Jak2-Pik3cd-Pik3r2 complex
Organism: Mus musculus
Source: CORUM 5.0

Subunits:
1. Jak2
2. Pik3cd
3. Pik3r2